MNXR114227: (2R)-2,3-dihydroxy-3-methylbutanoate:NAD+ oxidoreductase (isomerizing)

Reaction: NADH + (2S)-2-acetolactate + H(+) = (2R)-2,3-dihydroxy-3-methylbutanoate + NAD(+)
Mass and charge balanced.
EC numbers: 1.1.1.382 (ketol-acid reductoisomerase (NAD(+))); 1.1.1.383 (ketol-acid reductoisomerase [NAD(P)(+)]); 1.1.1.86 (ketol-acid reductoisomerase (NADP(+)))

The same reaction in each source database:
- KEGG R10916 ((2R)-2,3-dihydroxy-3-methylbutanoate:NAD+ oxidoreductase (isomerizing)): (R)-2,3-Dihydroxy-3-methylbutanoate + NAD+ <=> (S)-2-Acetolactate + NADH + H+
- MetaCyc RXN-16060: (2R)-2,3-dihydroxy-3-methylbutanoate + NAD+ <= (S)-2-acetolactate + NADH + H+
- Rhea 30627: (2R)-2,3-dihydroxy-3-methylbutanoate + NAD(+) = (2S)-2-acetolactate + NADH + H(+)
- SABIO-RK 14799: NADH + H+ + (S)-2-Acetolactate = NAD+ + (R)-2,3-Dihydroxy-3-methylbutanoate
- SABIO-RK 15550: NADH + H+ + 2-Acetolactate = NAD+ + 2,3-Dihydroxy-3-methylbutanoate
- ModelSEED rxn46792: NAD + (R)-2,3-Dihydroxy-3-methylbutanoate = NADH + H+ + (S)-2-Acetolactate
